L-lysine biosynthesis via DAP pathway in Campylobacter jejuni subsp. doylei (strain ATCC BAA-1458 / RM4099 / 269.97)

Class: Amino-acid biosynthesis

Sub-pathway: (S)-tetrahydrodipicolinate from L-aspartate
Step 3 of 4: 4-hydroxy-tetrahydrodipicolinate synthase, gene dapA (JJD26997_1204), UniProt A7H443, EC 4.3.3.7
  L-aspartate 4-semialdehyde + pyruvate = (2S,4S)-4-hydroxy-2,3,4,5-tetrahydrodipicolinate + H2O + H(+) [RHEA:34171]
  Location: Cytoplasm
  Evidence for the pathway: by sequence model
Step 4 of 4: 4-hydroxy-tetrahydrodipicolinate reductase, gene dapB (JJD26997_0207), UniProt A7H1R4, EC 1.17.1.8
  (S)-2,3,4,5-tetrahydrodipicolinate + NAD(+) + H2O = (2S,4S)-4-hydroxy-2,3,4,5-tetrahydrodipicolinate + NADH + H(+) [RHEA:35323]
  (S)-2,3,4,5-tetrahydrodipicolinate + NADP(+) + H2O = (2S,4S)-4-hydroxy-2,3,4,5-tetrahydrodipicolinate + NADPH + H(+) [RHEA:35331]
  Location: Cytoplasm
  Evidence for the pathway: by sequence model

Sub-pathway: LL-2,6-diaminopimelate from (S)-tetrahydrodipicolinate (succinylase route)
Step 3 of 3: Succinyl-diaminopimelate desuccinylase, gene dapE (JJD26997_0688), UniProt A7H2V9, EC 3.5.1.18
  N-succinyl-(2S,6S)-2,6-diaminopimelate + H2O = (2S,6S)-2,6-diaminopimelate + succinate [RHEA:22608]
  Cofactors: Zn(2+), Co(2+)
  Evidence for the pathway: by sequence model

Sub-pathway: DL-2,6-diaminopimelate from LL-2,6-diaminopimelate
Step 1 of 1: Diaminopimelate epimerase, gene dapF (JJD26997_1883), UniProt A7H5P5, EC 5.1.1.7
  (2S,6S)-2,6-diaminopimelate = meso-2,6-diaminopimelate [RHEA:15393]
  Location: Cytoplasm
  Evidence for the pathway: by sequence model
